Organism: not recorded

## Subunits
3'-phosphoadenosine 5'-phosphosulfate synthase 1 (papss1, UniProt B3DJF3), EC 2.7.7.4; 2.7.1.25
Zgc:153748 (papss2a, UniProt A0JPF3), EC 2.7.7.4; 2.7.1.25
3'-phosphoadenosine 5'-phosphosulfate synthase 2 (papss2b, UniProt Q802U9), EC 2.7.7.4; 2.7.1.25

## Reactions catalysed
Adenosine triphosphate + Adenosine phosphosulfate => Adenosine diphosphate + Phosphoadenosine phosphosulfate

Enzyme or complex: Adenylyl-sulfate kinase